Reaction: Protein N-phosphohistidine + L-Sorbose <-> Protein histidine + Sorbose 1-phosphate (SABIO-RK)
Pathways: Fructose and mannose metabolism; Metabolic pathways
KEGG Reaction: R04076

Klebsiella pneumoniae: protein-Npi-phosphohistidine---L-sorbose phosphotransferase (EC 2.7.1.206), sorB (P37081). Source: L-Sorbose metabolism in Klebsiella pneumoniae and Sor+ derivatives of Escherichia coli K-12 and chemotaxis toward sorbose (PMID 6361004).
  L-Sorbose + Protein N-phosphohistidine => Protein histidine + Sorbose 1-phosphate; pH 7.6, 25 °C; Km(L-Sorbose) 3e-05 M